EC 1.1.1.35: 3-hydroxyacyl-CoA dehydrogenase (BRENDA) (part 4 of 4)

Molecular weight:
- 108000 Da (enzyme from brain, gel filtration); Homo sapiens [He 1998b]
- 260000 Da (gel filtration); Escherichia coli [Pawar 1981]
- 27000 Da (4 * 27000, enzyme from brain, SDS-PAGE); Homo sapiens [He 1998b]
- 270000 Da (gel filtration); Escherichia coli [Binstock 1981]
- 30000 Da; Clostridium butyricum [Kim 2014a]
- 32000 Da (1 * 45500 + 1 * 44500 + 1 * 34000 + 1 * 32000, SDS-PAGE); Euglena gracilis [Winkler 2003]
- 32000 Da (2 * 32000, mitochondrial enzyme, SDS-PAGE); Rattus norvegicus [Osumi 1980]
- 33000 Da (2 * 33000, SDS-PAGE); Sus scrofa [He 1998a]
- 34000 Da (1 * 45500 + 1 * 44500 + 1 * 34000 + 1 * 32000, SDS-PAGE); Euglena gracilis [Winkler 2003]
- 34000 Da (2 * 34000, SDS-PAGE); Homo sapiens [Barycki 1999]
- 34000 Da (x * 34000, SDS-PAGE); Rattus norvegicus [Martens 2007]
- 35000 Da (x * 35000, SDS-PAGE); Brassica napus [Puyaubert 2005]
- 365000 Da (trifunctional beta-oxidation protein with activities of EC 1.1.1.35, EC 4.2.1.17 and EC 5.1.2.3, gel filtration); Neurospora crassa [Thieringer 1991]
- 40000 Da (liver enzyme); Rattus norvegicus [Middleton 1978]
- 42000 Da (2 * 78000 + 2 * 42000, SDS-PAGE); Escherichia coli [Pawar 1981]
- 44500 Da (1 * 45500 + 1 * 44500 + 1 * 34000 + 1 * 32000, SDS-PAGE); Euglena gracilis [Winkler 2003]
- 45500 Da (1 * 45500 + 1 * 44500 + 1 * 34000 + 1 * 32000, SDS-PAGE); Euglena gracilis [Winkler 2003]
- 460000 Da (native enzyme complex, sucrose density gradient centrifugation); Euglena gracilis [Winkler 2003]
- 47865 Da; Leptospira interrogans serovar Copenhageni [Segawa 2014]
- 50300 Da (gel filtration); Mycolicibacterium smegmatis [Shimakata 1979]
- 60000 Da (recombinant His6-tagged enzyme, gel filtration); Clostridium butyricum [Kim 2014a]
- 65000 Da; Sus scrofa [Noyes 1974, Noyes 1973b]
- 65000 Da (mitochondrial enzyme, gel filtration); Rattus norvegicus [Osumi 1980]
- 65000 Da (sedimentation equilibrium); Sus scrofa [Bradshaw 1975]
- 66000 Da (gel filtration); Sus scrofa [He 1998a]
- 70000 Da (gel filtration); Rattus norvegicus [El-Fakhri 1982]
- 70000 Da (peroxisomal enzyme, gel filtration); Rattus norvegicus [Osumi 1980]
- 70000 Da (x * 70000, SDS-PAGE); Metallosphaera sedula [Ramos-Vera 2011]
- 75000 Da; Sus scrofa [Noyes 1973a]
- 75000 Da (gel filtration); Sus scrofa [Noyes 1974]
- 76000 Da (gel filtration); Sus scrofa [Noyes 1973b]
- 77000 Da (1 * 77000, peroxisomal enzyme, SDS-PAGE); Rattus norvegicus [Osumi 1980]
- 78000 Da (2 * 78000 + 2 * 42000, SDS-PAGE); Escherichia coli [Pawar 1981]
- 85900 Da; Cupriavidus necator [Volodina 2014]
- 86000 Da; Cupriavidus necator [Volodina 2014]
- 87000 Da (recombinant His-tagged enzyme, gel filtration); Cupriavidus necator [Volodina 2014]
- 93000 Da (4 * 93000, trifunctional beta-oxidation protein with activities of EC 1.1.1.35, EC 4.2.1.17 and EC 5.1.2.3, SDS-PAGE); Neurospora crassa [Thieringer 1991]

pH optimum:
- 10; Bos taurus [Wakil 1954]
- 10 (NAD+-dependent dehydration of beta-hydroxybutyryl-CoA to acetoacetyl-CoA); Mycobacterium tuberculosis [Taylor 2010]
- 4.5 (mitochondrial enzyme, reduction of acetoacetyl-CoA); Rattus norvegicus [Osumi 1980]
- 5 (phosphate buffer); Rattus norvegicus [Liu 2004]
- 5.5-6.5 (conversion of acetoacetyl-CoA to beta-hydroxybutyryl-CoA decreases above pH 6.5); Mycobacterium tuberculosis [Taylor 2010]
- 6 (reduction of acetoacetyl-CoA); Mycolicibacterium smegmatis [Shimakata 1979]
- 6-7; Cupriavidus necator [Volodina 2014]
- 6-7 (reduction of acetoacetyl-CoA); Sus scrofa [Stern 1957]
- 6.2 (peroxisomal enzyme, reduction of acetoacetyl-CoA); Rattus norvegicus [Osumi 1980]
- 6.5; Euglena gracilis [Winkler 2003]
- 6.5-7 (enzyme from brain, reduction of acetoacetyl-CoA); Homo sapiens [He 1999]
- 7 (SCAD I and SCHAD II, pH optimum the reduction); Homo sapiens [Filling 2008]
- 7 (assay at); Caenorhabditis elegans [Xu 2014]
- 7.2 (assay at); Brassica napus [Puyaubert 2005]
- 7.4 (assay at); Fusarium verticillioides [Yi 2005]
- 8 (assay at); Metallosphaera sedula, Cupriavidus necator [Hawkins 2014, Ramos-Vera 2011, Kim 2014c]
- 8 (assay at, acetoacetyl-CoA reduction); Clostridium butyricum [Kim 2014d]
- 8.5 (SCAD I, pH optimum for oxidation); Homo sapiens [Filling 2008]
- 9 (oxidation of (S)-3-hydroxybutyryl-CoA); Mycolicibacterium smegmatis [Shimakata 1979]
- 9.3 (SCHAD II, pH optimum for oxidation); Homo sapiens [Filling 2008]
- 9.5-10 (enzyme from brain, oxidation of 17beta-estradiol); Homo sapiens [He 1999]
- 9.6 (mitochondrial enzyme, oxidation of (S)-3-hydroxybutyryl-CoA); Rattus norvegicus [Osumi 1980]
- 9.6 (oxidation of (S)-3-hydroxybutyryl-CoA); Sus scrofa [Stern 1957]
- 9.8 (peroxisomal enzyme, oxidation of (S)-3-hydroxybutyryl-CoA); Rattus norvegicus [Osumi 1980]

pH range:
- 4-10 (maximal activity at pH 6.0-7.0, 65% and 75% activity at pH 5.0 and pH 8.0, respectively, and 46% of the maximal activity at pH 10.0, and 26% of maximal activity at pH 4.0); Cupriavidus necator [Volodina 2014]
- 9-11 (pH 9.0: about 45% of maximal activity, pH 11.0: about 55% of maximal activity); Mycobacterium tuberculosis [Taylor 2010]

Temperature optimum:
- 25 °C (assay at); Caenorhabditis elegans [Xu 2014]
- 30 °C (assay at); Brassica napus, Cupriavidus necator [Puyaubert 2005, Kim 2014c]
- 30 °C (assay at, acetoacetyl-CoA reduction); Clostridium butyricum [Kim 2014d]
- 35-40 °C; Cupriavidus necator [Volodina 2014]
- 37 °C (NAD+-dependent dehydration of beta-hydroxybutyryl-CoA to acetoacetyl-CoA); Mycobacterium tuberculosis [Taylor 2010]
- 37 °C (assay at); Fusarium verticillioides [Yi 2005]
- 65 °C (assay at); Metallosphaera sedula [Ramos-Vera 2011]
- 70 °C (assay at); Metallosphaera sedula [Hawkins 2014]
- 85 °C (assay at); Ferroglobus placidus [Schmid 2015]

pI:
- 5.2 (calculated, native protein); Mycobacterium tuberculosis [Taylor 2010]
- 6.1 (calculated, recombinant protein); Mycobacterium tuberculosis [Taylor 2010]
- 7.66 (sequence calculation); Cupriavidus necator [Volodina 2014]

Storage:
- -20°C, 120 mM potassium phosphate, pH 7.0, several months without loss of activity; Rattus norvegicus [Osumi 1980]
- -76°C, 0.2 M potassium phosphate, pH 6.6, 25% glycerol, 10 mM mercaptoethanol, several months, no loss in activity; Escherichia coli [Binstock 1981]
- -80°C, purified recombinant His-tagged wild-type and mutant enzymes, stable for at least 3 months; Rattus norvegicus [Liu 2004]
- 4°C, 90% ammonium sulfate, at least 6 monts, no loss of activity; Sus scrofa [Bradshaw 1975]
- 4°C, purified recombinant His-tagged wild-type enzyme, 1 week, no significant loss of activity; Rattus norvegicus [Liu 2004]

Crystal structure:
- 50 mM N(2-acetamido)-2-iminodiacetic acid, pH 6.5, polyethylene glycol 4000, 5 mM NAD+ hanging drop, crystals within 3 to 5 days at 18°C, enzyme structure is compromised of two domains, a NAD+-binding domain and a helical C-terminal domain; Homo sapiens [Barycki 1999]
- 50% saturation with ammonium sulfate solution, 0.1 M potassium phosphate, pH 6.8, 1 mM EDTA, 2 mM beta-mercaptoethanol, 4°C, crystals appear after 2 days; Sus scrofa [Bradshaw 1975]
- apoenzyme, hanging drop vapor diffusion method, using 1.25% (w/v) PEG 400, 2.2 M ammonium sulfate, 0.1 M HEPES-NaOH pH 7.5. Enzyme in complex with NAD+, hanging drop vapor diffusion method, using 17.5% (w/v) PEG 3350, 200 mM sodium thiocyanate; Clostridium acetobutylicum [Takenoya 2018]
- dialysis against 40% saturated ammonium sulfate containing 100 mM phosphate, 2 mM beta-mercaptoethanol, 1 mM EDTA, pH 6.9, 7.5 or 8.2, vapor diffusion crystallization, crystals are obtained in the ammonium sulfate saturation range of 41% to 48%; Sus scrofa [Wininger 1974]
- hanging drop vapour diffusion method, mixing of 30 mg/ml protein in 40 mM Tris-HCl, pH 8.0, 1 mM DTT, with reservoir solution containing 2 M ammonium sulfate, 0.1 M CAPS, pH 10.5, and 0.2 M lithium sulfate, 22°C, 7 days, X-ray diffraction structure determination and analysis at 2.3 A resolution, molecular replacement method and structure modeling; Clostridium butyricum [Kim 2014a]
- polyethylene glycol, pH 8, orthorhombic crystals, 2.7 A resolution, crystallisation at pH 5 leads to trigonal space group; Sus scrofa [Birktoft 1987, Holden 1983]
- purified recombinant detagged enzyme, hanging drop vapour diffusion method, 10 mg/ml protein in 25 mM sodium acetate trihydrate, pH 5.0, and 300 mM sodium chloride is mixed with an equal volume of reservoir solution, containing 21% PEG 3350, 0.2 M sodium chloride, 0.1 M MES, pH 6.5, for parallelepiped-shaped crystals and 23% PEG 3350, 0.2 M sodium chloride, 0.1 M bicine, pH 8.0, for cuboid-shaped crystals, equilibration against 0.20 ml reservoir solution, 3-5days at 18°C, X-ray diffraction structure determination and analysis of parallelepiped-shaped cuboid-shaped crystal at 1.60 A and 2.20 A resolution, respectively; Caenorhabditis elegans [Xu 2013]
- purified recombinant detagged wild-type enzyme, crystals are grown by hanging drop method from 23% PEG 3350, 0.2 M sodium chloride, 0.1M N,N-bis (2-hydroxyethyl)glycine, pH 8.0, X-ray diffraction structure determination and analysis at 2.20 A resolution, molecular replacement with the human HAD structure as search model, PDB ID 3had; Caenorhabditis elegans [Xu 2014]
- purified recombinant enzyme in apoform, as selenomethionine-labeled enzyme, and in complex with substrates acetoacetyl-CoA and NAD+, hanging drop vapour diffusion method, mixing of 50 mg/ml wild-type protein or selenomethionine-labeled enzyme in 40 mM Tris-HCl, pH 8.0, 1 mM DTT, with reservoir solution containing 2 M ammonium sulfate, 0.1 M sodium cacodylate, pH 6.5, and 0.2 M sodium chloride, 22°C, 7 days, X-ray diffraction structure determination and analysis at 2.42-2.7 A resolution, molecular replacement using the crystal structure of the apo-form of RePaaH1, and structure modeling; Cupriavidus necator [Kim 2014c]
- purified recombinant His6-tagged wild-type enzyme in apoform and in complex with substrates acetoacetyl-CoA and NAD+, hanging drop vapour diffusion method, mixing of 30 mg/ml protein in 40 mM Tris-HCl, pH 8.0, 1 mM DTT, with or without 20 mM NAD+, and 20 mM acetoacetyl-CoA, with reservoir solution containing 0.2 M Li2SO4, 0.1 M CAPS, pH 10.5, and 2 M ammonium sulfate, 22°C, 7 days, X-ray diffraction structure determination and analysis at 1.8-2.54 A resolution, molecular replacement and structure modeling; Clostridium butyricum [Kim 2014d]
- purified recombinant wild-type and selenomethionine-labeled enzymes, hanging drop vapour diffusion method, mixing of 30 mg/ml wild-type protein or 25 mg/ml selenomethionine-labeled enzyme in 40 mM Tris-HCl, pH 8.0, 1 mM DTT, with reservoir solution containing 1.4 M ammonium sulfate, 0.1 M sodium cacodylate, pH 6.0, and 0.2 M sodium chloride, 22°C, 7 days, X-ray diffraction structure determination and analysis at 2.6 A resolution, single-wavelength anomalous dispersion method; Cupriavidus necator [Kim 2014b]
- two dimers of the enzyme in the asymmetric unit of an orthorombic cell, two coenzyme binding sites per dimer; Sus scrofa [Holden 1981]

Cloning:
- C-terminal hexameric histidine tag, expressed in Escherichia coli; Homo sapiens [Barycki 1999]
- DNA and amino acid sequence determination and analysis, genetic organization, sequence comparisons and phylogenetic tree of 3-hydroxyacyl-CoA dehydrogenases, recombinant expression of N-terminally His-tagged enzyme in Escherichia coli strain BL21(DE3); Cupriavidus necator [Volodina 2014]
- DNA and amino acid sequence determination and analysis, recombinant expression of C-terminally His6-tagged wild-type and mutant enzymes in Escherichia coli strain B834; Clostridium butyricum [Kim 2014d]
- expressed in Escherichia coli; Sus scrofa, Homo sapiens [He 1998a, Filling 2008]
- expressed in Escherichia coli BL21(DE3) cells; Cupriavidus necator [Segawa 2019]
- expressed in Escherichia coli BL21-AI cells; Leptospira interrogans [Toma 2018]
- expressed in Escherichia coli Rosetta 2(DE3) cells; Clostridium acetobutylicum [Takenoya 2018]
- expressed in yeast ybr159DELTA mutant; Arabidopsis thaliana [Beaudoin 2009]
- expression in Escherichia coli; Metallosphaera sedula, Ferroglobus placidus [Ramos-Vera 2011, Schmid 2015]
- expression of His-tagged wild-type and mutant enzymes in Escherichia coli strain BL21(DE3); Rattus norvegicus [Liu 2007b]
- gene Bn-kcr1, DNA library screening, DNA and amino acid sequence determination and analysis, expression analysis, expression in Saccharomyces cerevisiae BY4742 mutant strains, functional complementation study, overview; Brassica napus [Puyaubert 2005]
- gene Bn-kcr2, DNA library screening, DNA and amino acid sequence determination and analysis, expression analysis, expression in Saccharomyces cerevisiae BY4742 mutant strains, functional complementation study, overview; Brassica napus [Puyaubert 2005]
- gene F54C8.1, recombinant expression of C-terminally GST-tagged enzyme in Escherichia coli strain BL21(DE3); Caenorhabditis elegans [Xu 2013, Xu 2014]
- gene FUM13, expression of His-tagged enzyme in Escherichia coli, expression in and functional complementation of Saccharomyces cerevisiae 3-ketosphinganine reductase mutant strain tsc10, overview; Fusarium verticillioides [Yi 2005]
- gene hadh, quantitative real-time PCR expression analysis; Mus musculus [Schulz 2011]
- gene HADHSC, located on chromosome 4q22-26; Homo sapiens [van Hove 2006]
- gene paaH1, recombinant expression of C-terminally His6-tagged wild-type or selenomethionine-labeled enzymes in Escherichia coli strain B834; Cupriavidus necator [Kim 2014b, Kim 2014c]
- overexpression in Escherichia coli; Mycobacterium tuberculosis [Taylor 2010]
- overexpression of wild-type and mutant enzymes in Escherichia coli strain BL21(DE3) as soluble N-terminally His-tagged enzymes; Rattus norvegicus [Liu 2004]
- recombinant expression of His-tagged enzyme in Escherichia coli; Leptospira interrogans serovar Copenhageni [Segawa 2014]
- recombinant expression of His6-tagged enzyme in Escherichia coli strain B834; Clostridium butyricum [Kim 2014a]
- recombinantly expressed in Escherichia coli; Metallosphaera sedula [Hawkins 2014]

Purification:
- 60°C for 10 min, phosphocellulose, Sephacryl S200; Escherichia coli [Binstock 1981]
- ammonium sulfate, 50°C for 20 min, Zn(OH)2-gel; Bos taurus [Wakil 1954]
- ammonium sulfate, first CM-cellulose, gelfiltration, second and third CM-cellulose; Sus scrofa [Bradshaw 1975]
- ammonium sulfate, Sephadex G-150, hydroxyapatite, NAD-Sepharose 4B; Mycolicibacterium smegmatis [Shimakata 1979]
- beta-oxidation enzyme complex 67fold to homogeneity by ammonium sulfate precipitation, density gradient centrifugation, and ion-exchange chromatography; Euglena gracilis [Winkler 2003]
- calcium phosphate gel, ammonium sulfate, CM-Sephadex, Blue Dextran-Sepharose 4B, calcium phosphate gel-cellulose, Blue Dextran-Sepharose 4B, mitochondrial enzyme; Rattus norvegicus [Osumi 1980]
- Ni column chromatography and Mono Q column chromatography; Clostridium acetobutylicum [Takenoya 2018]
- overexpressed in Escherichia coli, hydroxylapatite; Homo sapiens [He 1998b]
- overexpressed in Escherichia coli, phosphocellulose; Sus scrofa [He 1998a]
- phosphocellulose, ammonium sulfate, CM-cellulose, ammonium sulfate, peroxisomal enzyme; Rattus norvegicus [Osumi 1980]
- Q Sepharose column chromatography, HiTrap phenyl column chromatography and Superdex 200 gel filtration; Cupriavidus necator [Segawa 2019]
- recombinant C-terminally GST-tagged enzyme from Escherichia coli strain BL21(DE3) by glutathione affinity and anion exchange chromatography, with cleavage of the GST-tag; Caenorhabditis elegans [Xu 2014]
- recombinant C-terminally GST-tagged enzyme from Escherichia coli strain BL21(DE3) by glutathione affinity chromatography, cleavage of the GST-tag by PPase, followed by gel filtration, anion exchange chromatography, and ultrafiltration; Caenorhabditis elegans [Xu 2013]
- recombinant C-terminally His6-tagged wild-type and mutant enzymes from Escherichia coli strain B834 by nickel affinity chromatography and gel filtration to about 95% purity; Clostridium butyricum [Kim 2014d]
- recombinant C-terminally His6-tagged wild-type or selenomethionine-labeled enzymes from Escherichia coli strain B834 by nickel affinity chromatography and gel filtration; Cupriavidus necator [Kim 2014b, Kim 2014c]
- recombinant His-tagged enzyme from Escherichia coli by Co2+ affinity chromatography; Leptospira interrogans serovar Copenhageni [Segawa 2014]
- recombinant His-tagged enzyme from Escherichia coli by nickel affinity chromatography; Fusarium verticillioides [Yi 2005]
- recombinant His-tagged enzyme from Escherichia coli strain BL21(DE3) by nickel affinity chromatography; Cupriavidus necator [Volodina 2014]
- recombinant His-tagged wild-type and mutant enzymes from Escherichia coli by nickel affinity chromatography; Rattus norvegicus [Liu 2004]
- recombinant His-tagged wild-type and mutant enzymes from Escherichia coli strain BL21(DE3) by nickel affinity chromatography; Rattus norvegicus [Liu 2007b]
- recombinant His6-tagged enzyme from Escherichia coli strain B834 by nickel affinity chromatography and gel filtration; Clostridium butyricum [Kim 2014a]
- trifunctional beta-oxidation protein with activities of EC 1.1.1.35, EC 4.2.1.17 and EC 5.1.2.3; Neurospora crassa [Thieringer 1991]

Renaturation:
- after denaturation with 2-3 M urea or guanidinium-HCl, 94% activity can be recovered by dialyzing the enzyme at 4°C against 100 mM sodium diphosphate, pH 7.3, 10 mM 2-mercaptoethanol; Sus scrofa [Bradshaw 1975]

Application:
- biofuel production (3-hydroxybutyryl-CoA dehydrogenase is an enzyme involved in the synthesis of the biofuel n-butanol by converting acetoacetyl-CoA to 3-hydroxybutyryl-CoA, molecular mechanism of n-butanol biosynthesis, overview); Cupriavidus necator [Kim 2014c]
- biofuel production (the highly efficient mutant enzyme K50A/K54A/L232Y can be useful for increasing the production rate of n-butanol in biofuel production); Clostridium butyricum [Kim 2014d]
- diagnostics (the enzyme can be used as marker for early immunonological detection of infection by Leptospira in urine and of leptospirosis, a global zoonosis caused by pathogenic Leptospira); Leptospira interrogans serovar Copenhageni [Segawa 2014]
- medicine (HADH protects against excess amino acid-induced insulin secretion); Homo sapiens [Kapoor 2009]
- medicine (lack of Hadh2 activity may impart early developmental problems, leading to embryo lethality. In addition to the 3-hydroxyacyl-CoA dehydrogenase activity, the HSD10 (formerly Hadh2) activity is also relevant to the metabolism and meiotic maturation of oocytes); Mus musculus [Yang 2008]
- medicine (the leptospiral enzyme is an early urinary biomarker of leptospirosis); Leptospira interrogans [Toma 2018]
- pharmacology (the short-chain 3-hydroxyacyl-CoA dehydrogenase is a target for intervention in case of Alzheimer's disease and Parkinson's disease); Homo sapiens [Yang 2005]
- synthesis (the enzyme is used in the biosynthesis of n-butanol from acetyl-CoA by the reduction of acetoacetyl-CoA to (S)-3-hydroxybutyryl-CoA); Cupriavidus necator [Kim 2014b]
- synthesis (the highly efficient mutant enzyme K50A/K54A/L232Y can be useful for increasing the production rate of n-butanol); Clostridium butyricum [Kim 2014d]

Names used:
- PaaH is a member of the alcohol dehydrogenase family; Escherichia coli, Pseudomonas sp. [Teufel 2010]
- cf. EC 4.2.1.17; Cupriavidus necator [Volodina 2014]
- (S)-3-hydroxyacyl-CoA dehydrogenase/enoyl-CoA hydratase; Cupriavidus necator [Volodina 2014]
- (S)-3-hydroxybutyryl-CoA dehydrogenase; Metallosphaera sedula, Clostridium butyricum, Cupriavidus necator, Clostridium acetobutylicum [Hawkins 2014, Kim 2014a, Kim 2014b, Kim 2014c, Kim 2014d, Takenoya 2018]
- (S)-stereospecific 3-hydroxyacyl-CoA dehydrogenase/enoyl-CoA hydratase; Cupriavidus necator [Volodina 2014]
- 17beta-HSD10; Homo sapiens [He 2006]
- 3-HADH; Leptospira interrogans [Toma 2018]
- 3-hydroxyacyl-CoA dehydrogenase; Sus scrofa, Homo sapiens, Rattus norvegicus, Mus musculus [Yang 2005, Hiltunen 1991, Yang 2008]
- 3-hydroxyacyl-CoA dehydrogenase II; Mus musculus [Yang 2008]
- 3-hydroxyacyl-coenzyme A dehydrogenase; Euglena gracilis, Homo sapiens [Winkler 2003, Kapoor 2009]
- 3-hydroxyadipyl-CoA dehydrogenase; Escherichia coli, Pseudomonas sp. [Teufel 2010]
- 3-hydroxyadipyl-CoA dehydrogenase (NAD+) (probably (S)-3-specific); Escherichia coli, Pseudomonas sp. [Teufel 2010]
- 3-hydroxybutyryl-CoA dehydrogenase; Clostridium butyricum [Kim 2014d]
- 3-ketoacyl-CoA reductase; Brassica napus [Puyaubert 2005]
- 3HA-CoA dehydrogenase; Cupriavidus necator [Segawa 2019]
- beta-ketoacyl reductase; Arabidopsis thaliana [Beaudoin 2009]
- beta-ketoacyl-CoA reductase; Brassica napus [Puyaubert 2005]
- beta-ketoacyl-coenzyme A reductase; Arabidopsis thaliana [Beaudoin 2009]
- CbHBD; Clostridium butyricum [Kim 2014a, Kim 2014d]
- F54C8.1; Caenorhabditis elegans [Xu 2013, Xu 2014]
- FadB; Pseudomonas putida [Chung 2009]
- FadB'; Cupriavidus necator [Volodina 2014]
- FadB2; Mycobacterium tuberculosis [Taylor 2010]
- Ferp_1035 (gene name. Bifunctional crotonase/3-OH-butyryl-CoA dehydrogenase); Ferroglobus placidus [Schmid 2015]
- Fum13p; Fusarium verticillioides [Yi 2005]
- H16_A0461; Cupriavidus necator [Volodina 2014]
- HAD; Caenorhabditis elegans, Homo sapiens, Cupriavidus necator [Xu 2013, Xu 2014, Segawa 2019]
- HADH; Mus musculus, Homo sapiens, Leptospira interrogans serovar Copenhageni [Yang 2008, Kapoor 2009, Segawa 2014, Heslegrave 2013, Xu 2014]
- HADH2; Mus musculus [Yang 2008]
- HADHSC; Homo sapiens, Rattus norvegicus [Martens 2007]
- HBD; Clostridium acetobutylicum [Takenoya 2018]
- KCR1; Arabidopsis thaliana [Beaudoin 2009]
- KCR2; Arabidopsis thaliana [Beaudoin 2009]
- L-3-hydroxyacyl-CoA dehydrogenase; Homo sapiens [He 2006, Heslegrave 2013]
- L-3-hydroxyacyl-CoA dehydrogenase, short chain; Homo sapiens, Rattus norvegicus [Martens 2007]
- L-3-hydroxybutyryl CoA dehydrogenase; Homo sapiens [Filling 2008]
- L-specific 3-hydroxyacyl-CoA dehydrogenase; Rattus norvegicus [Qin 1997]
- LIC13300; Leptospira interrogans serovar Copenhageni [Segawa 2014]
- medium- and short-chain-3-hydroxyacyl-CoA dehydrogenase; Mus musculus [Schulz 2011]
- medium- and short-chain-3-hydroxyacyl-coenzyme A dehydrogenase; Mus musculus [Schulz 2011]
- Msed_0399 (locus name); Metallosphaera sedula [Hawkins 2014]
- Msed_0399 (locus name, bifunctional crotonyl-CoA hydratase/(S)-3-hydroxybutanoyl-CoA dehydrogenase (EC 4.2.1.150/EC 1.1.1.35)); Metallosphaera sedula [Ramos-Vera 2011]
- multifunctional beta-oxidation enzyme; Euglena gracilis [Winkler 2003]
- NADH-3HB-CoA dehydrogenase; Cupriavidus necator [Segawa 2019]
- NADH-dependent (S)-3-hydroxyacyl-CoA dehydrogenase; Cupriavidus necator [Segawa 2019]
- NADH-dependent 3-hydroxyacyl-CoA dehydrogenase; Cupriavidus necator [Segawa 2019]
- PaaH; Escherichia coli, Pseudomonas sp. [Teufel 2010]
- PaaH1; Cupriavidus necator [Kim 2014b, Kim 2014c, Segawa 2019]
- RePaaH1; Cupriavidus necator [Kim 2014c]
- SCHAD; Homo sapiens, Sus scrofa, Mus musculus [van Hove 2006, Yang 2005, Schulz 2011, Narayan 2012]
- SCHAD I (isozyme); Homo sapiens [Filling 2008]
- SCHAD II (isozyme); Homo sapiens [Filling 2008]
- SCHSD; Homo sapiens [He 2006]
- short chain L-3-hydroxyacyl-CoA dehydrogenase (displays optimal activity using 6-carbon substrates); Homo sapiens [Barycki 1999]
- short-chain 3-hydroxyacyl-CoA dehydrogenase; Rattus norvegicus, Sus scrofa, Homo sapiens [Liu 2004, Yang 2005]
- short-chain 3-hydroxyacyl-coenzyme A dehydrogenase; Mus musculus [Narayan 2012]
- short-chain hydroxyacyl CoA dehydrogenase; Homo sapiens [Filling 2008]
- short-chain L-3-hydroxyacyl-CoA dehydrogenase; Homo sapiens, Mus musculus [van Hove 2006, He 2006, Schulz 2011]
- TFP (trifunctional beta-oxidation protein with activities of EC 1.1.1.35, EC 4.2.1.17 and EC 5.1.2.3); Neurospora crassa [Thieringer 1991]
- type 10 17beta-hydroxysteroid dehydrogenase; Homo sapiens [He 2006]

References:
[Pawar 1981] Pawar, S.; Schulz, H. The structure of the multienzyme complex of fatty acid oxidation from Escherichia coli (1981), J. Biol. Chem., 256, 3894-3899.
[Thieringer 1991] Thieringer, R.; Kunau, W.H. The beta-oxidation system in catalase-free microbodies of the filamentous fungus Neurospora crassa. Purification of a multifunctional protein possessing 2-enoyl-CoA hydratase, L-3-hydroxyacyl-CoA dehydrogenase, and 3-hydroxyacyl-CoA epimerase activities (1991), J. Biol. Chem., 266, 13110-13117.
[Binstock 1981] Binstock, J.F.; Schulz, H. Fatty acid oxidation complex from Escherichia coli (1981), Methods Enzymol., 71, 403-411.
[Qin 1997] Qin, Y.M.; Poutanen, M.H.; Helander, H.M.; Kvist, A.P.; Siivari, K.M.; Schmitz, W.; Conzelmann, E.; Hellman, U.; Hiltunen, J.K. Peroxisomal multifunctional enzyme of beta-oxidation metabolizing D-3-hydroxyacyl-CoA esters in rat liver: molecular cloning, expression and characterization (1997), Biochem. J., 321, 21-28.
[El-Fakhri 1982] El-Fakhri, M.; Middleton, B. The existence of an inner-membrane-bound, long acyl-chain-specific 3-hydroxyacyl-CoA dehydrogenase in mammalian mitochondria (1982), Biochim. Biophys. Acta, 713, 270-279.
[Barycki 1999] Barycki, J.J.; O'Brian, L.K.; Bratt, J.M.; Zhang, R.; Sanishvili, R.; Strauss, A.W.; Banaszak, L.J. Biochemical characterization and crystal structure determination of human heart short chain L-3-hydroxyacyl-CoA dehydrogenase provide insights into catalytic mechanism (1999), Biochemistry, 38, 5786-5789.
[He 1999] He, X.Y.; Merz, G.; Mehta, P.; Schulz, H.; Yang, S.Y. Human brain short chain L-3-hydroxyacyl Coenzyme A dehydrogenase is a singl-domain multifunctional enzyme (1999), J. Biol. Chem., 274, 15014-15019.
[He 1998a] He, X.Y.; Yang, S.Y. Molecular cloning, expression in Escherichia coli, and characterization of a novel L-3-hydroxyacyl coenzyme A dehydrogenase from pig liver (1998), Biochim. Biophys. Acta, 1392, 119-126.
[He 1998b] He, X.Y.; Schulz, H.; Yang, S.Y. a human brain L-3-hydroxyacyl-coenzyme a dehydrogenase is identical to an amyloid beta-peptide-binding protein involved in Alzheimer's disease (1998), J. Biol. Chem., 273, 10741-10746.
[Birktoft 1987] Birktoft, J.J.; Holden, H.M.; Hamlin, R.; Xuong, N.H.; Banaszak, L.J. Structure of L-3-hydroxyacyl-coenzyme A dehydrogenase: preliminary chain tracing at 2.8 A resolution (1987), Proc. Natl. Acad. Sci. USA, 84, 8262-8266.
[Holden 1983] Holden, H.M.; Banaszak, L.J. L-3-hydroxyacyl coenzyme a dehydrogenase (1983), J. Biol. Chem., 258, 2383-2389.
[Holden 1981] Holden, H.M.; Banaszak, L.J.; Frieden, C.; McLoughlin, D.J. Differences in the binding of coenzyme to L-3-hydroxyacyl-Coenzyme A dehydrogenase in the crystalline state and in solution (1981), FEBS Lett., 132, 15-18.
[Osumi 1980] Osumi, T.; Hashimoto, T. Purification and properties of mitochondrial and peroxisomal 3-hydroxyacyl-CoA dehydrogenase from rat liver (1980), Arch. Biochem. Biophys., 203, 372-383.
[Shimakata 1979] Shimakata, T.; Fujita, Y.; Kusaka, T. Purification and characterization of 3-hydroxyacyl-CoA dehydrogenase of Mycobacterium smegmatis (1979), J. Biochem., 86, 1191-1198.
[Middleton 1978] Middleton, B. 3-Oxoacyl-coenzyme A thiolases and L-3-hydroxyacyl-coenzyme A dehydrogenases (1978), Biochem. Soc. Trans., 6, 80-83.
[Bradshaw 1975] Bradshaw, R.A.; Noyes, B.E. L-3-hydroxylacyl coenzyme A dehydrogenase from pig heart muscle (1975), Methods Enzymol., 35, 122-128.
[Noyes 1974] Noyes, B.E.; Glatthaar, B.E.; Garavelli, J.S.; Bradshaw, R.A. Structural and functional similarities between mitochondrial malate dehydrogenase and L-3-hydroxyacyl CoA dehydrogenase (1974), Proc. Natl. Acad. Sci. USA, 71, 1334-1338.
[Wininger 1974] Wininger, M.; Noyes, B.E.; Bradshaw, R.A.; Banaszak, L.J. L-3-Hydroxacyl coenzyme A dehydrogenase: crystallographic properties of the pig heart enzyme (1974), J. Mol. Biol., 90, 409-413.
[Noyes 1973a] Noyes, B.E.; Bradshaw, R.A. L-3-Hydroxyacyl coenzyme A dehydrogenase from pig heart muscle (1973), J. Biol. Chem., 248, 3052-3059.
[Noyes 1973b] Noyes, B.E.; Bradshaw, R.A. L-3-Hydroxyacyl coenzyme A dehydrogenase from pig heart muscle. II. Subunit structure (1973), J. Biol. Chem., 248, 3060-3066.
[Stern 1957] Stern, J.R. Crystalline beta-hydroxybutyryl dehydrogenase from pig heart (1957), Biochim. Biophys. Acta, 26, 448-449.
[Wakil 1954] Wakil, S.J.; Green, D.E.; Mil, S.; Mahler, H.R. Studies on the fatty acid oxidizing system of animal tissues. IV. beta-hydroxyacyl coenzyme A dehydrogenase (1954), J. Biol. Chem., 207, 631-638.
[Winkler 2003] Winkler, U.; Saftel, W.; Stabenau, H. A new type of a multifunctional beta-oxidation enzyme in Euglena (2003), Plant Physiol., 131, 753-762.
[Liu 2004] Liu, X.; Chu, X.; Yu, W.; Li, P.; Li, D. Expression and purification of His-tagged rat mitochondrial short-chain 3-hydroxyacyl-CoA dehydrogenase wild-type and Ser137 mutant proteins (2004), Protein Expr. Purif., 37, 344-351.
[Puyaubert 2005] Puyaubert, J.; Dieryck, W.; Costaglioli, P.; Chevalier, S.; Breton, A.; Lessire, R. Temporal gene expression of 3-ketoacyl-CoA reductase is different in high and in low erucic acid Brassica napus cultivars during seed development (2005), Biochim. Biophys. Acta, 1687, 152-163.
[van Hove 2006] van Hove, E.C.; Hansen, T.; Dekker, J.M.; Reiling, E.; Nijpels, G.; Jorgensen, T.; Borch-Johnsen, K.; Hamid, Y.H.; Heine, R.J.; Pedersen, O.; Maassen, J.A.; t Hart, L.M. The HADHSC gene encoding short-chain L-3-hydroxyacyl-CoA dehydrogenase (SCHAD) and type 2 diabetes susceptibility: the DAMAGE study (2006), Diabetes, 55, 3193-3196.
[He 2006] He, X.; Yang, S. Roles of type 10 17beta-hydroxysteroid dehydrogenase in intracrinology and metabolism of isoleucine and fatty acids (2006), Endocr. Metab. Immune Disord. Drug Targets, 6, 95-102.
[Yang 2005] Yang, S.Y.; He, X.Y.; Schulz, H. 3-Hydroxyacyl-CoA dehydrogenase and short chain 3-hydroxyacyl-CoA dehydrogenase in human health and disease (2005), FEBS J., 272, 4874-4883.
[Yi 2005] Yi, H.; Bojja, R.S.; Fu, J.; Du, L. Direct evidence for the function of FUM13 in 3-ketoreduction of mycotoxin fumonisins in Fusarium verticillioides (2005), J. Agric. Food Chem., 53, 5456-5460.
[Filling 2008] Filling, C.; Keller, B.; Hirschberg, D.; Marschall, H.U.; Joernvall, H.; Bennett, M.J.; Oppermann, U. Role of short-chain hydroxyacyl CoA dehydrogenases in SCHAD deficiency (2008), Biochem. Biophys. Res. Commun., 368, 6-11.
[Liu 2007b] Liu, X.; Deng, G.; Chu, X.; Li, N.; Wu, L.; Li, D. Formation of an enolate intermediate is required for the reaction catalyzed by 3-hydroxyacyl-CoA dehydrogenase (2007), Bioorg. Med. Chem. Lett., 17, 3187-3190.
[Martens 2007] Martens, G.A.; Vervoort, A.; Van de Casteele, M.; Stange, G.; Hellemans, K.; Van Thi, H.V.; Schuit, F.; Pipeleers, D. Specificity in beta cell expression of L-3-hydroxyacyl-CoA dehydrogenase, short chain, and potential role in down-regulating insulin release (2007), J. Biol. Chem., 282, 21134-21144.
[Hiltunen 1991] Hiltunen, J.K. Peroxisomes and beta-oxidation of long-chain unsaturated carboxylic acids (1991), Scand. J. Clin. Lab. Invest. Suppl., 204, 33-46.
[Yang 2008] Yang, S.; He, X. Re: Hadh2 and 3-hydroxyacyl-CoA dehydrogenase (2008), Am. J. Physiol. Endocrinol. Metab., 295, E987-E987.
[Chung 2009] Chung, A.; Liu, Q.; Ouyang, S.P.; Wu, Q.; Chen, G.Q. Microbial production of 3-hydroxydodecanoic acid by pha operon and fadBA knockout mutant of Pseudomonas putida KT2442 harboring tesB gene (2009), Appl. Microbiol. Biotechnol., 83, 513-519.
[Kapoor 2009] Kapoor, R.R.; James, C.; Flanagan, S.E.; Ellard, S.; Eaton, S.; Hussain, K. 3-Hydroxyacyl-coenzyme A dehydrogenase deficiency and hyperinsulinemic hypoglycemia: characterization of a novel mutation and severe dietary protein sensitivity (2009), J. Clin. Endocrinol. Metab., 94, 2221-2225.
[Beaudoin 2009] Beaudoin, F.; Wu, X.; Li, F.; Haslam, R.P.; Markham, J.E.; Zheng, H.; Napier, J.A.; Kunst, L. Functional characterization of the Arabidopsis beta-ketoacyl-coenzyme A reductase candidates of the fatty acid elongase (2009), Plant Physiol., 150, 1174-1191.
[Taylor 2010] Taylor, R.C.; Brown, A.K.; Singh, A.; Bhatt, A.; Besra, G.S. Characterization of a beta-hydroxybutyryl-CoA dehydrogenase from Mycobacterium tuberculosis (2010), Microbiology, 156, 1975-1982.
[Teufel 2010] Teufel, R.; Mascaraque, V.; Ismail, W.; Voss, M.; Perera, J.; Eisenreich, W.; Haehnel, W.; Fuchs, G. Bacterial phenylalanine and phenylacetate catabolic pathway revealed (2010), Proc. Natl. Acad. Sci. USA, 107, 14390-14395.
[Schulz 2011] Schulz, N.; Himmelbauer, H.; Rath, M.; van Weeghel, M.; Houten, S.; Kulik, W.; Suhre, K.; Scherneck, S.; Vogel, H.; Kluge, R.; Wiedmer, P.; Joost, H.G.; Schuermann, A. Role of medium- and short-chain L-3-hydroxyacyl-CoA dehydrogenase in the regulation of body weight and thermogenesis (2011), Endocrinology, 152, 4641-4651.
[Narayan 2012] Narayan, S.B.; Master, S.R.; Sireci, A.N.; Bierl, C.; Stanley, P.E.; Li, C.; Stanley, C.A.; Bennett, M.J. Short-chain 3-hydroxyacyl-coenzyme A dehydrogenase associates with a protein super-complex integrating multiple metabolic pathways (2012), PLoS ONE, 7, e35048.
[Hawkins 2014] Hawkins, A.B.; Adams, M.W.; Kelly, R.M. Conversion of 4-hydroxybutyrate to acetyl coenzyme A and its anapleurosis in the Metallosphaera sedula 3-hydroxypropionate/4-hydroxybutyrate carbon fixation pathway (2014), Appl. Environ. Microbiol., 80, 2536-2545.
[Ramos-Vera 2011] Ramos-Vera, W.H.; Weiss, M.; Strittmatter, E.; Kockelkorn, D.; Fuchs, G. Identification of missing genes and enzymes for autotrophic carbon fixation in crenarchaeota (2011), J. Bacteriol., 193, 1201-1211.
[Schmid 2015] Schmid, G.; Rene, S.B.; Boll, M. Enzymes of the benzoyl-coenzyme A degradation pathway in the hyperthermophilic archaeon Ferroglobus placidus (2015), Environ. Microbiol., 17, 3289-3300.
[Xu 2013] Xu, Y.; Sun, F. Purification, crystallization and preliminary crystallographic analysis of 3-hydroxyacyl-CoA dehydrogenase from Caenorhabditis elegans (2013), Acta Crystallogr. Sect. F, 69, 515-519.
[Kim 2014a] Kim, E.; Kim, K. Cloning, expression, purification, crystallization and X-ray crystallographic analysis of (S)-3-hydroxybutyryl-CoA dehydrogenase from Clostridium butyricum (2014), Acta Crystallogr. Sect. F, 70, 485-488.
[Kim 2014b] Kim, J.; Kim, K. Cloning, expression, purification, crystallization and X-ray crystallographic analysis of the (S)-3-hydroxybutyryl-CoA dehydrogenase PaaH1 from Ralstonia eutropha H16 (2014), Acta Crystallogr. Sect. F, 70, 955-958.
[Volodina 2014] Volodina, E.; Steinbuechel, A. (S)-3-hydroxyacyl-CoA dehydrogenase/enoyl-CoA hydratase (FadB) from fatty acid degradation operon of Ralstonia eutropha H16 (2014), AMB Express, 4, 69.
[Kim 2014c] Kim, J.; Chang, J.H.; Kim, K.J. Crystal structure and biochemical properties of the (S)-3-hydroxybutyryl-CoA dehydrogenase PaaH1 from Ralstonia eutropha (2014), Biochem. Biophys. Res. Commun., 448, 163-168.
[Segawa 2014] Segawa, T.; Nomura, K.H.; Villanueva, S.Y.; Saito, M.; Nomura, K.; Gloriani, N.G.; Yoshida, S. Identification of leptospiral 3-hydroxyacyl-CoA dehydrogenase released in the urine of infected hamsters (2014), BMC Microbiol., 14, 132.
[Heslegrave 2013] Heslegrave, A.; Hussain, K. Novel insights into fatty acid oxidation, amino acid metabolism, and insulin secretion from studying patients with loss of function mutations in 3-hydroxyacyl-CoA dehydrogenase (2013), J. Clin. Endocrinol. Metab., 98, 496-501.
[Kim 2014d] Kim, E.J.; Kim, J.; Ahn, J.W.; Kim, Y.J.; Chang, J.H.; Kim, K.J. Crystal structure of (S)-3-hydroxybutyryl-CoA dehydrogenase from Clostridium butyricum and its mutations that enhance reaction kinetics (2014), J. Microbiol. Biotechnol., 24, 1636-1643.
[Xu 2014] Xu, Y.; Li, H.; Jin, Y.H.; Fan, J.; Sun, F. Dimerization interface of 3-hydroxyacyl-CoA dehydrogenase tunes the formation of its catalytic intermediate (2014), PLoS ONE, 9, e95965.
[Takenoya 2018] Takenoya, M.; Taguchi, S.; Yajima, S. Crystal structure and kinetic analyses of a hexameric form of (S)-3-hydroxybutyryl-CoA dehydrogenase from Clostridium acetobutylicum (2018), Acta Crystallogr. Sect. F, 74, 733-740 .
[Toma 2018] Toma, C.; Koizumi, N.; Kakita, T.; Yamaguchi, T.; Hermawan, I.; Higa, N.; Yamashiro, T. Leptospiral 3-hydroxyacyl-CoA dehydrogenase as an early urinary biomarker of leptospirosis (2018), Heliyon, 4, e00616 .
[Segawa 2019] Segawa, M.; Wen, C.; Orita, I.; Nakamura, S.; Fukui, T. Two NADH-dependent (S)-3-hydroxyacyl-CoA dehydrogenases from polyhydroxyalkanoate-producing Ralstonia eutropha (2019), J. Biosci. Bioeng., 127, 294-300 .